MetaCyc pathway: pentalenolactone biosynthesis

14 reactions in ModelSEED biochemistry, ordered through shared intermediates.

1. rxn01656 | 2-trans,6-trans-farnesyldiphosphate diphosphate-lyase (cyclizing, pentalenene-forming) | Farnesyldiphosphate <=> PPi + Pentalenene | EC 4.2.3.7
2. rxn16653 | pentalenene,NADPH:oxygen 13-oxidoreductase (hydroxylating) | NADPH + O2 + H+ + Pentalenene => H2O + NADP + Pentalen-13-ol | EC 1.14.13.133
3. rxn16654 | pentalen-13-ol,NADPH:oxygen 13-oxidoreductase | NADPH + O2 + H+ + Pentalen-13-ol => 2 H2O + NADP + Pentalen-13-al | EC 1.14.13.133
4. rxn23080 | RXN-12652.c | NADPH + O2 + Pentalen-13-al => H2O + NADP + 1-deoxypentalenate | EC 1.14.13.-
5. rxn23079 | 1-deoxypentalenate dioxygenase | O2 + 2-Oxoglutarate + 1-deoxypentalenate => CO2 + Succinate + 11beta-hydroxy-1-deoxypentalenate | EC 1.14.11.-, 1.14.11.35
6. rxn23086 | 11beta-hydroxy-1-deoxypentalante dehydrogenase | NAD + 11beta-hydroxy-1-deoxypentalenate <=> NADH + H+ + 1-deoxy-11-oxopentalenate | EC 1.1.1.340, 1.14.13.-
7. rxn23082 | 1-deoxy-11-oxopentalenate oxygenase | NADPH + O2 + H+ + 1-deoxy-11-oxopentalenate => H2O + NADP + pentalenolactone D | EC 1.14.13.-, 1.14.13.170
8. rxn23088 | pentalenolactone D dioxygenase | O2 + 2-Oxoglutarate + pentalenolactone D => H2O + CO2 + Succinate + pentalenolactone E | EC 1.14.11.-
9. rxn23083 | pentalenolactone E dioxygenase | O2 + 2-Oxoglutarate + pentalenolactone E => CO2 + Succinate + pentalenolactone F | EC 1.14.11.-
10. rxn23081 | pentalenolactone F oxygenase | NADPH + O2 + H+ + pentalenolactone F => 2 H2O + NADP + PA 132 | EC 1.14.13.-
11. rxn41624 | unnamed reaction | O2 + H+ + Pentalen-13-al + 2 Reduced-ferredoxins <=> H2O + 1-deoxypentalenate + 2 Oxidized-ferredoxins
12. rxn42678 | PtlI | O2 + 2 H+ + Pentalenene + 2 Reduced-ferredoxins <=> H2O + Pentalen-13-ol + 2 Oxidized-ferredoxins
13. rxn45625 | PtlI | O2 + 2 H+ + Pentalen-13-ol + 2 Reduced-ferredoxins <=> 2 H2O + Pentalen-13-al + 2 Oxidized-ferredoxins
14. rxn47874 | unnamed reaction | O2 + 2 H+ + pentalenolactone F + 2 Reduced-ferredoxins <=> 2 H2O + PA 132 + 2 Oxidized-ferredoxins | EC 1.14.19.8

Classes: Antibiotic Biosynthesis; Secondary Metabolite Biosynthesis